TPP2 (Homo sapiens): relations recorded in Comparative Toxicogenomics Database
This database curates links between chemicals and genes. Its gene-to-gene pairs are inferred by rule, often only because both genes are linked to the same chemical, so the cited papers may not show a direct effect.

TPP2 has its expression controlled by FGF2 [PMID 37664457].
TPP2 has its state changed by AQP7 [PMID 11972053, 32406909]; AQP9 [PMID 11972053, 19341753, 32406909]; AS3MT [PMID 28537708, 32406909]; CTSL [PMID 23968587, 32406909]; GSTO1 [PMID 16930657, 32406909]; OGA; PNP [PMID 12928150, 19248796, 32406909]; SLCO1B1 [PMID 16479312, 32406909].
TPP2 is affected by 1-chloro-2,4-dinitrobenzene; 5-fluorouracil [PMID 20643100]; SB 203580 [PMID 20643100]; SB-202190 [PMID 20643100]; U0126 [PMID 20643100]; aristolochic acid A [PMID 33212167]; arsenite(3-) [PMID 32406909]; atrazine [PMID 22378314]; benzo[a]pyrene [PMID 33278487]; benzo[a]pyrene diol epoxide I [PMID 26238291]; bisphenol A [PMID 31601247, 37567409]; enzyme inhibitor [PMID 23301498]; etoposide [PMID 20643100]; formaldehyde [PMID 23649840]; fulvestrant [PMID 31601247]; geldanamycin [PMID 26705709]; hydrogen peroxide [PMID 18951874]; hydroxyurea [PMID 20643100]; ivermectin [PMID 32959892]; lead(0) [PMID 28903495]; paracetamol [PMID 21420995, 33387578]; propanal [PMID 26079696]; ribonucleotide; sodium arsenite [PMID 28595984, 34032870]; testosterone [PMID 33359661].
TPP2 is affected by theophylline [PMID 18951874]; thimerosal [PMID 27188386]; torcetrapib [PMID 23228038]; vanadyl sulfate [PMID 16330358].
TPP2 is in a complex with G3BP1.